D-Man-beta-(1->4)-GlcA-beta-(1->2)-D-Man-alpha-(1->3)-D-Glc-beta-(1->4)-D-Glc-alpha-1-diphospho-ditrans,octacis-undecaprenol (cpd21099) in ModelSEED biochemistry

formula C85H137O33P2, charge -3, mass 1750.0; SMILES CC(C)=CCC/C(C)=C/CC/C(C)=C/CC/C(C)=C\CC/C(C)=C\CC/C(C)=C\CC/C(C)=C\CC/C(C)=C\CC/C(C)=C\CC/C(C)=C\CC/C(C)=C\COP(=O)([O-])OP(=O)([O-])O[C@H]1O[C@H](CO)[C@@H](O[C@@H]2O[C@H](CO)[C@@H](O)[C@H](O[C@H]3O[C@H](CO)[C@@H](O)[C@H](O)[C@@H]3O[C@@H]3O[C@H](C(=O)[O-])[C@@H](O[C@@H]4O[C@H](CO)[C@@H](O)[C@H](O)[C@@H]4O)[C@H](O)[C@H]3O)[C@H]2O)[C@H](O)[C@H]1O; InChIKey XFMBRXXBELNQLT-OAHMHHMFSA-K

Synonyms: D-Man-beta-(1,4)- GlcA-beta-(1,2)-D-Man-alpha-(1,3)-D-Glc-beta-(1,4)-Glc-alpha-1-diphosphoundecaprenol; D-Man-beta-(1->4)-D-GlcA-beta-(1->2)-D-Man-alpha-(1->3)-D-Glc-beta-(1->4)-D-Glc-alpha-1-diphospho-ditrans,octacis-undecaprenol(3-); D-Man-beta-(1->4)-GlcA-beta-(1->2)-D-Man-alpha-(1->3)-D-Glc-beta-(1->4)-D-Glc-alpha-PP-Und; D-Manp-beta-(1->4)-D-GlcpA-beta-(1->2)-D-Manp-alpha-(1->3)-D-Glcp-beta-(1->4)-D-Glcp-alpha-1-diphospho-ditrans,octacis-undecaprenol(3-); beta-D-Man-(1->4)-beta-D-GlcA-(1->2)-alpha-D-Man-(1->3)-beta-D-Glc-(1->4)-alpha-D-Glc-di-trans,octa-cis-undecaprenyl diphosphate; beta-D-Manp-(1->4)-beta-D-GlcpA-(1->2)-alpha-D-Manp-(1->3)-beta-D-Glcp-(1->4)-alpha-D-Glcp-1-diphospho-ditrans,polycis-undecaprenol(3-); beta-D-mannosyl-(1,4)-beta-D-glucoronate-(1,2)-alpha-D-mannosyl-(1,3)-beta-D-glucosyl-(1,4)-alpha-D-glucosyl-diphosphoundecaprenol; xanthan monomer

KEGG C19857; MetaCyc CPD-12772; ChEBI 61230

Formed in:
- GDP-mannose + D-GlcA-beta-(1->2)-D-Man-alpha-(1->3)-D-Glc-beta-(1->4)-D-Glc-alpha-1-diphospho-ditrans,octacis-undecaprenol <=> GDP + H+ + D-Man-beta-(1->4)-GlcA-beta-(1->2)-D-Man-alpha-(1->3)-D-Glc-beta-(1->4)-D-Glc-alpha-1-diphospho-ditrans,octacis-undecaprenol (rxn16582, EC 2.4.1.251)
- GDP-mannose + GlcA-beta-(1,2)-D-Man-alpha-(1,3)-D-Glc-beta-(1,4)-Glc-alpha-1-diphosphoundecaprenol <=> GDP + H+ + D-Man-beta-(1->4)-GlcA-beta-(1->2)-D-Man-alpha-(1->3)-D-Glc-beta-(1->4)-D-Glc-alpha-1-diphospho-ditrans,octacis-undecaprenol (rxn22136, EC 2.4.1.251)
Consumed in:
- Phosphoenolpyruvate + D-Man-beta-(1->4)-GlcA-beta-(1->2)-D-Man-alpha-(1->3)-D-Glc-beta-(1->4)-D-Glc-alpha-1-diphospho-ditrans,octacis-undecaprenol => Phosphate + 4,6-CH3(COO-)C-D-Man-beta-(1->4)-D-GlcA-beta-(1->2)-D-Man-alpha-(1->3)-D-Glc-beta-(1->4)-D-Glc-alpha-1-diphospho-ditrans,octacis-undecaprenol (rxn16604, EC 2.5.1.95)
- 2 D-Man-beta-(1->4)-GlcA-beta-(1->2)-D-Man-alpha-(1->3)-D-Glc-beta-(1->4)-D-Glc-alpha-1-diphospho-ditrans,octacis-undecaprenol <=> H+ + xanthan dimer + all-trans-undecaprenyl diphosphate (rxn22147)
- Acetyl-CoA + D-Man-beta-(1->4)-GlcA-beta-(1->2)-D-Man-alpha-(1->3)-D-Glc-beta-(1->4)-D-Glc-alpha-1-diphospho-ditrans,octacis-undecaprenol <=> CoA + D-Man-beta-(1,4)- GlcA-beta-(1,2)-6-O-acetyl-D-Man-alpha-(1,3)-D-Glc-beta-(1,4)-Glc-alpha-1-diphosphoundecaprenol (rxn22150)
- Phosphoenolpyruvate + D-Man-beta-(1->4)-GlcA-beta-(1->2)-D-Man-alpha-(1->3)-D-Glc-beta-(1->4)-D-Glc-alpha-1-diphospho-ditrans,octacis-undecaprenol => Phosphate + 4,6-CH3(COO-)C-D-Man-beta-(1->4)-GlcA-beta-(1->2)-D-Man-alpha-(1->3)-D-Glc-beta-(1->4)-D-Glc-alpha-1-diphospho-ditrans,octacis-undecaprenol (rxn22778, EC 2.5.1.-)